# TXK
Type: protein
Organism: Homo sapiens
Identifier: P42681
Protein name: Tyrosine-protein kinase TXK

Curated causal relations that act on it:
FYN (Tyrosine-protein kinase Fyn) up-regulates the activity of TXK by phosphorylation at Tyr420 (RYVLDDEyVSSFGAK).
  Evidence (PMID 11353545): We further demonstrate that Rlk can be phosphorylated and activated by Src kinases, leading to a decrease in its half-life. A specific tyrosine in the activation loop of Rlk, Y420, is required for phosphorylation and activation, as well as for decreased stability, but is not required for lipid RAFT association.

SRC (Proto-oncogene tyrosine-protein kinase Src) up-regulates the activity of TXK by phosphorylation at Tyr420 (RYVLDDEyVSSFGAK).
  Evidence (PMID 11353545; Homo sapiens): We further demonstrate that Rlk can be phosphorylated and activated by Src kinases, leading to a decrease in its half-life. A specific tyrosine in the activation loop of Rlk, Y420, is required for phosphorylation and activation, as well as for decreased stability, but is not required for lipid RAFT association.

TXK (Tyrosine-protein kinase TXK) up-regulates TXK by phosphorylation at Tyr91 (KIQVKALyDFLPREP).
  Evidence (PMID 12081135; Homo sapiens): Evidence of autophosphorylation in txk: y91 is an autophosphorylation site. the results suggest that phosphorylated txk is an active form to promote ifn-gamma synthesis